T-box(Ile) regulon
Lactobacillus reuteri JCM 1112, RegPrecise 3

Biological process: Amino acid metabolism
Effector: Ile-tRNA
Regulator family: RF00230
Regulog: T-box(Ile) - Lactobacillaceae
Regulator type: RNA regulatory element
Size: 2 genes in 2 operons
Method: comparative genomics reconstruction; positions are relative to the first gene's start codon

Regulated operons:
- brnQ. Element: CGATCGCAATGAGAA... at -290 (score 109.6). Genes: brnQ (LAR_1696): Branched-chain amino acid transport system carrier protein.
- ileS. Element: TAAAATCGTTGAAGA... at -276 (score 90.7). Genes: ileS (LAR_0578): Isoleucyl-tRNA synthetase (EC 6.1.1.5).
